Organism: Homo sapiens

Regulation collected from pathway and interaction resources:
- Binding partners, no direction known: TFIP11 [HINT, IntAct; PMID 34133714, 25416956, 31515488]

Intercellular roles and location: intracellular

Target: RRP7A
Identifier: Q9Y3A4
Protein name: Ribosomal RNA-processing protein 7 homolog A